Ilf2 (MGI:MGI:1915031)
GO-CAM causal activity model. Organism: Mus musculus.

Annotated activities:
- Ilf2 has DNA binding [PMID 11804788]
Other statements:
- Ilf2 (located in nucleolus) [PMID 11804788]
- Ilf2 (located in nucleus) [PMID 11804788]